L-methionine biosynthesis via de novo pathway in Roseobacter denitrificans (strain ATCC 33942 / OCh 114) (Erythrobacter sp. (strain OCh 114)) (Roseobacter denitrificans)

Class: Amino-acid biosynthesis

Sub-pathway: O-acetyl-L-homoserine from L-homoserine
Step 1 of 1: Homoserine O-acetyltransferase, gene metAA (RD1_2784), UniProt Q165M8, EC 2.3.1.31
  L-homoserine + acetyl-CoA = O-acetyl-L-homoserine + CoA [RHEA:13701]
  Location: Cytoplasm
  Evidence for the pathway: by sequence model
